OptFlux repository model iCce806: Nitrogen Metabolism
Organism: an organism that the file does not name
11 reactions and 21 genes.

1. L_asparaginase (r_ASNN), EC 3.5.1.1
   L Asparagine + H2O => L Aspartate + Ammonium  (cytosol)
   Genes: (cce_1057) or (cce_3553)

2. glutaminase (r_GLUN), EC 3.5.1.2
   L Glutamine + H2O => L Glutamate + Ammonium  (cytosol)
   Genes: (cce_2877) or (cce_2765) or (cce_2244)

3. glutamate dehydrogenase NADP (r_GLUDY), EC 1.4.1.4
   L Glutamate + H2O + NADP+ <=> 2 Oxoglutarate + H+ + Nicotinamide adenine dinucleotide phosphate reduced + Ammonium  (cytosol)
   Genes: cce_0997

4. glutamate synthase Ferredoxin (r_GLUSZ), EC 1.4.7.1
   2 Oxoglutarate + 2 ferredoxin reduced form 2Fe 2S type + L Glutamine + 2 H+ => 2 ferredoxin oxidixed form 2Fe 2S type + 2 L Glutamate  (cytosol)
   Genes: cce_4353

5. Glycine Cleavage System (r_GLYCL)
   Glycine + NAD+ + 5 6 7 8 Tetrahydrofolate => CO2 + 5 10 Methylenetetrahydrofolate + Nicotinamide adenine dinucleotide reduced + Ammonium  (cytosol)
   Genes: (cce_2643 and cce_2609 and cce_4073 and cce_0735) or (cce_2643 and cce_2609 and cce_4346 and cce_0735)

6. carbonate dehydratase HCO3 equilibration reaction (r_HCO3E), EC 4.2.1.1
   CO2 + H2O <=> H+ + Bicarbonate  (cytosol)
   Genes: (cce_2257) or (cce_4328) or (cce_0871)

7. nitrogenase (r_NIT), EC 1.18.6.1
   16 ATP + 8 ferredoxin reduced form 2Fe 2S type + 16 H2O + N2 => 16 ADP + 8 ferredoxin oxidixed form 2Fe 2S type + H2 + 6 H+ + 2 Ammonium + 16 Phosphate  (cytosol)
   Genes: cce_0561 and cce_0559 and cce_0560

8. Nitric oxide dioxygenase (r_NODO)
   Nicotinamide adenine dinucleotide reduced + 2 Nitric oxide NO + 2 O2 => H+ + NAD+ + 2 Nitrate  (cytosol)
   Genes: cce_3794

9. Nitrate reductase ferredoxin (r_NTRARFDX), EC 1.7.7.2
   2 ferredoxin reduced form 2Fe 2S type + 2 H+ + Nitrate => 2 ferredoxin oxidixed form 2Fe 2S type + H2O + Nitrite  (cytosol)
   Genes: cce_1214

10. nitrite reductase ferredoxin (r_NTRIRFDX), EC 1.7.7.1
   6 ferredoxin reduced form 2Fe 2S type + 8 H+ + Nitrite => 6 ferredoxin oxidixed form 2Fe 2S type + 2 H2O + Ammonium  (cytosol)
   Genes: cce_1223

11. Nitric oxide dioxygenase NADP specific (r_NODO1)
   Nicotinamide adenine dinucleotide phosphate reduced + 2 Nitric oxide NO + 2 O2 => H+ + NADP+ + 2 Nitrate  (cytosol)
   Genes: cce_3794